Type: synthetic organic

Targets:
- mGlu5 receptor [Grm5] (allosteric modulator, negative; pKi 7.7; rat; PMID 17590335)
- mGlu5 receptor [Grm5] (allosteric modulator, negative; pIC50 9.1; rat; PMID 17590335)

Ligand: compound 23 [PMID: 17590335]